Organism: Mesorhizobium japonicum (strain LMG 29417 / CECT 9101 / MAFF 303099) (Mesorhizobium loti (strain MAFF 303099))

Sub-pathway: L-histidine from 5-phospho-alpha-D-ribose 1-diphosphate
Step 1 of 9: ATP phosphoribosyltransferase, gene hisG (mlr6931), UniProt Q987S8, EC 2.4.2.17
  1-(5-phospho-beta-D-ribosyl)-ATP + diphosphate = 5-phospho-alpha-D-ribose 1-diphosphate + ATP [RHEA:18473]
  Location: Cytoplasm
  Function: Catalyzes the condensation of ATP and 5-phosphoribose 1-diphosphate to form N'-(5'-phosphoribosyl)-ATP (PR-ATP). Has a crucial role in the pathway because the rate of histidine biosynthesis seems to be controlled primarily by regulation of HisG enzymatic activity (By similarity).
Step 1 of 9: ATP phosphoribosyltransferase regulatory subunit, gene hisZ (mlr6929), UniProt Q987S9
  Location: Cytoplasm
  Function: Required for the first step of histidine biosynthesis. May allow the feedback regulation of ATP phosphoribosyltransferase activity by histidine (By similarity).
Step 2 of 9: Phosphoribosyl-ATP pyrophosphatase, gene hisE (mlr5018), UniProt Q98CT0, EC 3.6.1.31
  1-(5-phospho-beta-D-ribosyl)-ATP + H2O = 1-(5-phospho-beta-D-ribosyl)-5'-AMP + diphosphate + H(+) [RHEA:22828]
  Location: Cytoplasm
Step 3 of 9: Phosphoribosyl-AMP cyclohydrolase, gene hisI (mlr0923), UniProt Q98LQ5, EC 3.5.4.19
  1-(5-phospho-beta-D-ribosyl)-5'-AMP + H2O = 1-(5-phospho-beta-D-ribosyl)-5-[(5-phospho-beta-D-ribosylamino)methylideneamino]imidazole-4-carboxamide [RHEA:20049]
  Cofactors: Mg(2+), Zn(2+)
  Location: Cytoplasm
  Function: Catalyzes the hydrolysis of the adenine ring of phosphoribosyl-AMP.
  Evidence for the pathway: by sequence model
Step 4 of 9: 1-(5-phosphoribosyl)-5-[(5-phosphoribosylamino)methylideneamino] imidazole-4-carboxamide isomerase, gene hisA (mlr5014), UniProt Q98CT3, EC 5.3.1.16
  1-(5-phospho-beta-D-ribosyl)-5-[(5-phospho-beta-D-ribosylamino)methylideneamino]imidazole-4-carboxamide = 5-[(5-phospho-1-deoxy-D-ribulos-1-ylimino)methylamino]-1-(5-phospho-beta-D-ribosyl)imidazole-4-carboxamide [RHEA:15469]
  Location: Cytoplasm
Step 5 of 9: Imidazole glycerol phosphate synthase subunit HisF, gene hisF (mlr5016), UniProt Q98CT1, EC 4.3.2.10
  5-[(5-phospho-1-deoxy-D-ribulos-1-ylimino)methylamino]-1-(5-phospho-beta-D-ribosyl)imidazole-4-carboxamide + L-glutamine = D-erythro-1-(imidazol-4-yl)glycerol 3-phosphate + 5-amino-1-(5-phospho-beta-D-ribosyl)imidazole-4-carboxamide + L-glutamate + H(+) [RHEA:24793]
  Location: Cytoplasm
  Function: IGPS catalyzes the conversion of PRFAR and glutamine to IGP, AICAR and glutamate. The HisF subunit catalyzes the cyclization activity that produces IGP and AICAR from PRFAR using the ammonia provided by the HisH subunit (By similarity).
Step 5 of 9: Imidazole glycerol phosphate synthase subunit HisH, gene hisH (mlr5011), UniProt Q98CT5, EC 4.3.2.10, 3.5.1.2
  5-[(5-phospho-1-deoxy-D-ribulos-1-ylimino)methylamino]-1-(5-phospho-beta-D-ribosyl)imidazole-4-carboxamide + L-glutamine = D-erythro-1-(imidazol-4-yl)glycerol 3-phosphate + 5-amino-1-(5-phospho-beta-D-ribosyl)imidazole-4-carboxamide + L-glutamate + H(+) [RHEA:24793]
  L-glutamine + H2O = L-glutamate + NH4(+) [RHEA:15889]
  Location: Cytoplasm
  Function: IGPS catalyzes the conversion of PRFAR and glutamine to IGP, AICAR and glutamate. The HisH subunit catalyzes the hydrolysis of glutamine to glutamate and ammonia as part of the synthesis of IGP and AICAR. The resulting ammonia molecule is channeled to the active site of HisF.
  Evidence for the pathway: by sequence model
Step 6 of 9: Imidazoleglycerol-phosphate dehydratase, gene hisB (mlr5008), UniProt Q98CT7, EC 4.2.1.19
  D-erythro-1-(imidazol-4-yl)glycerol 3-phosphate = 3-(imidazol-4-yl)-2-oxopropyl phosphate + H2O [RHEA:11040]
  Location: Cytoplasm
  Evidence for the pathway: by sequence model
Step 7 of 9: Histidinol-phosphate aminotransferase 1, gene hisC1 (mll7105), UniProt Q987C8, EC 2.6.1.9
  L-histidinol phosphate + 2-oxoglutarate = 3-(imidazol-4-yl)-2-oxopropyl phosphate + L-glutamate [RHEA:23744]
  Cofactors: pyridoxal 5'-phosphate
Step 7 of 9: Histidinol-phosphate aminotransferase 2, gene hisC2 (mll3536), UniProt Q98G10, EC 2.6.1.9
  L-histidinol phosphate + 2-oxoglutarate = 3-(imidazol-4-yl)-2-oxopropyl phosphate + L-glutamate [RHEA:23744]
  Cofactors: pyridoxal 5'-phosphate
Step 7 of 9: Histidinol-phosphate aminotransferase 3, gene hisC3 (mlr5786), UniProt Q98B00, EC 2.6.1.9
  L-histidinol phosphate + 2-oxoglutarate = 3-(imidazol-4-yl)-2-oxopropyl phosphate + L-glutamate [RHEA:23744]
  Cofactors: pyridoxal 5'-phosphate
Step 9 of 9: Histidinol dehydrogenase, gene hisD (mll6456), UniProt Q989E7, EC 1.1.1.23
  L-histidinol + 2 NAD(+) + H2O = L-histidine + 2 NADH + 3 H(+) [RHEA:20641]
  Cofactors: Zn(2+)
  Function: Catalyzes the sequential NAD-dependent oxidations of L-histidinol to L-histidinaldehyde and then to L-histidine.
  Evidence for the pathway: by sequence model

Pathway: L-histidine biosynthesis (amino-acid biosynthesis) in Mesorhizobium japonicum (strain LMG 29417 / CECT 9101 / MAFF 303099) (Mesorhizobium loti (strain MAFF 303099)).
